Relations of Homo sapiens PRMT5 in HumanCyc, through Pathway Commons
Pathway Commons derived these pairs by rule from the database's reactions. Any PMIDs belong to those reactions, and may not test the pair.

PRMT5 catalyses a step that follows the step catalysed by ADPRH [PMID 11152681]; KDM3A [PMID 11152681, 16603237, 27337104]; KDM5C [PMID 11152681, 27337104]; KDM6B [PMID 11152681, 27337104]; MAT1A [PMID 9175157, 9323129, 9323130, 10514445, 10601333, 10644686 and 10 more]; MAT2A [PMID 9175157, 9323129, 9323130, 10514445, 10601333, 10644686 and 10 more]; MAT2B [PMID 9175157, 9323129, 9323130, 10514445, 10601333, 10644686 and 10 more]; PARK7 [PMID 11152681, 25416785].
PRMT5 catalyses a step that precedes the step catalysed by AHCY [PMID 11152681, 18769049]; AHCYL1 [PMID 11152681]; AHCYL2 [PMID 11152681]; KDM3A [PMID 11152681, 16603237, 27337104]; KDM5C [PMID 11152681, 27337104].
PRMT5 controls consumption of S-adenosyl-L-methionine zwitterion [PMID 9323129, 9323130, 10381882, 10601333, 10725331, 10747894 and 15 more].
PRMT5 controls production of S-adenosyl-L-homocysteine zwitterion [PMID 10381882, 11152681, 15485929, 17627275, 17898714, 18079182 and 4 more].